Negative regulation of canonical NF-kB via IKIP (Human)
GO-CAM causal activity model. Organism: Homo sapiens.
Comment to reviewer: After review it was decided to keep a single model with 2 alternative inputs.

Activities in causal order:
1. protein sequestering activity, enabled by IKBIP [PMID 31826938]
   input: IKBKB [PMID 31826938]; CHUK [PMID 31826938]
   occurs in: endoplasmic reticulum membrane [PMID 31826938]
   part of: negative regulation of canonical NF-kappaB signal transduction (part of negative regulation of toll-like receptor signaling pathway) [PMID 31826938]
   removes input for (-) step 4 (IKBKG signaling adaptor activity) [PMID 31826938]
   General: IKBIP negatively regulates the adaptor activity of NEMO by sequestering the partners with which it forms the IKK complex
2. lipopolysaccharide immune receptor activity, enabled by TLR4 [PMID 19252480]
   occurs in: plasma membrane [PMID 12055629]
   part of: toll-like receptor 4 signaling pathway [PMID 10196138]
   indirectly positively regulates (+) step 4 (IKBKG signaling adaptor activity) [PMID 15618008]
3. peptidoglycan immune receptor activity, enabled by TLR2 [PMID 31826938]
   occurs in: plasma membrane [PMID 16880211]
   part of: toll-like receptor 2 signaling pathway [PMID 17128265]
   indirectly positively regulates (+) step 4 (IKBKG signaling adaptor activity) [PMID 31826938]
4. signaling adaptor activity, enabled by IKBKG (part of IkappaB kinase complex) [PMID 27777308]
   input: CHUK [PMID 31826938]; IKBKB [PMID 31826938]
   occurs in: cytoplasm [PMID 11113112]
   part of: canonical NF-kappaB signal transduction [PMID 15620648]
   directly positively regulates (+) step 6 (CHUK IkappaB kinase activity) [PMID 27777308]; step 5 (IKBKB IkappaB kinase activity) [PMID 27777308]
5. IkappaB kinase activity, enabled by IKBKB (part of IkappaB kinase complex) [PMID 9346484]
   input: NFKBIA [PMID 9346484]
   occurs in: cytoplasm [PMID 9804806]
   part of: canonical NF-kappaB signal transduction [PMID 9346484]
   directly negatively regulates (-) step 7 (NFKBIA protein sequestering activity) [PMID 35029639]
6. IkappaB kinase activity, enabled by CHUK (part of IkappaB kinase complex) [PMID 9244310]
   input: NFKBIA [PMID 9244310]
   occurs in: cytoplasm [PMID 30341167]
   part of: canonical NF-kappaB signal transduction [PMID 9244310]
   directly negatively regulates (-) step 7 (NFKBIA protein sequestering activity) [PMID 35029639]
7. protein sequestering activity, enabled by NFKBIA [PMID 1493333]
   input: NFKB1 [PMID 1493333]; RELA [PMID 1493333]
   occurs in: cytoplasm [PMID 1493333]
   part of: canonical NF-kappaB signal transduction [PMID 1493333]
   directly negatively regulates (-) step 9 (NFKB1 DNA-binding transcription factor activity, RNA polymerase II-specific) [GO_REF:0000036]; step 8 (RELA DNA-binding transcription activator activity, RNA polymerase II-specific) [GO_REF:0000036]
8. DNA-binding transcription activator activity, RNA polymerase II-specific, enabled by RELA (part of NF-kappaB complex) [PMID 1406630, PMID 17350185, PMID 23811396, PMID 26268439, PMID 26435691]
   occurs in: nucleus [PMID 15790681, PMID 17350185, PMID 18045535, PMID 18212740, PMID 19058135, PMID 21097510, PMID 21343177, PMID 21343296, PMID 21474709, PMID 21830064, PMID 22065573, PMID 25327529, PMID 25411248, PMID 3140380, PMID 9425125]
   part of: canonical NF-kappaB signal transduction [PMID 12048232]
9. DNA-binding transcription factor activity, RNA polymerase II-specific, enabled by NFKB1 (part of NF-kappaB complex) [PMID 17426251]
   occurs in: nucleus [PMID 11819787, PMID 25411248]
   part of: canonical NF-kappaB signal transduction [PMID 34721373]
   General: NFKB1 does not have an transcription ACTIVATOR activity per se.

Gene products: CHUK, IKBIP, IKBKB, IKBKG, NFKB1, NFKBIA, RELA, TLR2, TLR4